# AFG1L
Organism: Homo sapiens
Identifier: Q8WV93
Protein name: AFG1-like ATPase

Regulation collected from pathway and interaction resources:
AR (Androgen receptor) regulates transcription of AFG1L [HTRIdb; PMID 20610535]
Transcription factors without a cited paper, each represses transcription of AFG1L: YY1 [HOCOMOCO, JASPAR, ORegAnno, DoRothEA confidence A]

Intercellular roles and location: intracellular